MNXR155396: reaction in the MetaNetX namespace

Reaction: CDP-1,2-ditetradecanoylglycerol + H2O = 1,2-ditetradecanoyl-sn-glycerol 3-phosphate + CMP
Not balanced or not checked.
Compounds:
- CDP-1,2-ditetradecanoylglycerol (MNXM1092682; biggM:cdpdtetdecglc)
- H2O (WATER; mnx:WATER), H2O, charge 0, SMILES [H]O[H]
- 1,2-ditetradecanoyl-sn-glycerol 3-phosphate (MNXM1092933; biggM:dtet12radecg3p)
- CMP (MNXM1103302; chebi:60377), C9H12N3O8P, charge -2, SMILES NC1=NC(=O)N([C@@H]2O[C@H](COP(=O)([O-])[O-])[C@@H](O)[C@H]2O)C=C1

The same reaction in each source database:
- BiGG CTLD: CMP C9H12N3O8P + 1,2-ditetradecanoyl-sn-glycerol 3-phosphate = H2O H2O + CDP-1,2-ditetradecanoylglycerol
